Organism: Burkholderia orbicola (strain MC0-3)

Sub-pathway: NAD(+) from deamido-NAD(+) (ammonia route)
Step 1 of 1: NH(3)-dependent NAD(+) synthetase, gene nadE (Bcenmc03_4990), UniProt B1K5T6, EC 6.3.1.5
  deamido-NAD(+) + NH4(+) + ATP = AMP + diphosphate + NAD(+) + H(+) [RHEA:21188]
  Evidence for the pathway: by sequence model

Sub-pathway: nicotinate D-ribonucleotide from nicotinate
Step 1 of 1: Nicotinate phosphoribosyltransferase, gene pncB (Bcenmc03_1059), UniProt B1JY80, EC 6.3.4.21
  5-phospho-alpha-D-ribose 1-diphosphate + nicotinate + ATP + H2O = nicotinate beta-D-ribonucleotide + ADP + phosphate + diphosphate [RHEA:36163]
  Function: Catalyzes the synthesis of beta-nicotinate D-ribonucleotide from nicotinate and 5-phospho-D-ribose 1-phosphate at the expense of ATP.
  Evidence for the pathway: by sequence model

Sub-pathway: quinolinate from iminoaspartate
Step 1 of 1: Quinolinate synthase, gene nadA (Bcenmc03_2531), UniProt B1JXB7, EC 2.5.1.72
  iminosuccinate + dihydroxyacetone phosphate => quinolinate + phosphate + 2 H2O + H(+) [RHEA:25888]
  Cofactors: [4Fe-4S] cluster
  Location: Cytoplasm
  Evidence for the pathway: by sequence model

Pathway: NAD(+) biosynthesis (cofactor biosynthesis) in Burkholderia orbicola (strain MC0-3).
